# Multidrug Resistance Protein, Na+ Transporting Mrp (Mrp) Superfamily (Transporter Classification Database)

Mrp of Bacillus subtilis is a 7 subunit Na+/H+ antiporter complex (2.A.63.1.4). All subunits are homologous to the subunits in other members of this monovalent cation (K+ or Na+): proton antiporter-3 (CPA3) family as well as subunits in the archaeal hydrogenases (3.D.1.4.1 and 3.D.1.4.2) which share many subunits with NADH dehydrogenase subunits (3.D.1). The largest subunit of the Mrp complex (Mrp A and Mrp D) are homologous to the subunits in NADH dehydrogenases (NDH, ND2, ND4 and ND5 in the fungal NADH dehydrogenase complex) and most other NDHs. (TC#3.D.1) as well are subunits in the F420H2 dehydrogenase of Methanosarcina mazei (TC#3.D.9.1.1). (Zickermann et al. 2015). New subunits in three TC families are homologous, and in all such systems, these subunits may function as Na+/K+ and/or H+ transporters.
2.A.63 - The Monovalent Cation (K+ or Na+):Proton Antiporter-3 (CPA3) Family3.D.1 - The H+ or Na+-translocating NADH Dehydrogenase (NDH) Family
3.D.4 - The Proton-translocating Cytochrome Oxidase (COX) Superfamily
3.D.9 - The H+-translocating F420H2 Dehydrogenase (F420H2DH) Family